Reaction catalysed:
- coenzyme B + methyl-coenzyme M = methane + coenzyme M-coenzyme B heterodisulfide
Rhea reactions: coenzyme B + methyl-coenzyme M = coenzyme M-coenzyme B heterodisulfide + methane (RHEA:12532)
Cofactors recorded on its proteins: coenzyme F430 (38)
Pathways recorded on its proteins:
- One-carbon metabolism; methyl-coenzyme M reduction; methane from methyl-coenzyme M (38)

Swiss-Prot proteins (38 in 11 organisms):
- Methanocaldococcus jannaschii (strain ATCC 43067 / DSM 2661 / JAL-1 / JCM 10045 / NBRC 100440) (Methanococcus jannaschii): mcrA (Q58256), mcrB (Q58252), mcrG (Q58255), mrtA (Q60391), mrtB (Q60390), mrtG (Q60387)
- Methanococcus vannielii: mcrA (P07961), mcrB (P07956), mcrG (P07963)
- Methanococcus voltae: mcrA (P11559), mcrB (P11561), mcrG (P11563)
- Methanopyrus kandleri (strain AV19 / DSM 6324 / JCM 9639 / NBRC 100938): mcrA (Q49605)
- Methanosarcina acetivorans (strain ATCC 35395 / DSM 2834 / JCM 12185 / C2A): mcrA (Q8THH1)
- Methanosarcina barkeri (strain Fusaro / DSM 804): mcrA (P07962), mcrB (P07955), mcrG (P07964)
- Methanosarcina thermophila: P22948, P22949, P22950
- Methanothermobacter marburgensis (strain ATCC BAA-927 / DSM 2133 / JCM 14651 / NBRC 100331 / OCM 82 / Marburg) (Methanobacterium thermoautotrophicum): mcrA (P11558), mcrB (P11560), mcrG (P11562), mrtA (P58815), mrtB (D9PXZ6), mrtG (P58816)
- Methanothermobacter thermautotrophicus (strain ATCC 29096 / DSM 1053 / JCM 10044 / NBRC 100330 / Delta H) (Methanobacterium thermoautotrophicum): mcrA (O27232), mcrB (O27236), mcrG (O27233), mrtA (P21110), mrtB (P21111), mrtG (P21112)
- Methanothermus fervidus: mcrA (P12971), mcrB (P12972), mcrG (P12973)
- Methanothermus fervidus (strain ATCC 43054 / DSM 2088 / JCM 10308 / V24 S): mrtA (Q49174), mrtB (Q49171), mrtG (Q49173)

This is EC 2.8.4.1, coenzyme-B sulfoethylthiotransferase.
Other names: methyl coenzyme M reductase; methyl-CoM reductase
Class: Transferases (EC 2.-.-.-) > Transferring sulfur-containing groups (EC 2.8.-.-) > Transferring alkylthio groups (EC 2.8.4.-)
Comments:
- This enzyme catalyzes the final step in methanogenesis, the biological production of methane.
- This important anaerobic process is carried out only by methanogenic archaea.
- The enzyme can also function in reverse, for anaerobic oxidation of methane.
- The enzyme requires the hydroporphinoid nickel complex coenzyme F430.
- Highly specific for coenzyme B with a heptanoyl chain; ethyl CoM and difluoromethyl CoM are poor substrates.
- The sulfide sulfur can be replaced by selenium but not by oxygen.
